# CLK3
Type: protein
Organism: Homo sapiens
Identifier: P49761
Protein name: Dual specificity protein kinase CLK3

Curated causal relations that act on it:
MYC (Myc proto-oncogene protein) increases the expression of CLK3 by transcriptional regulation.
  Evidence (PMID 32453420; Homo sapiens, cholangiocarcinoma cell line; done): C-Myc enhances transcriptional activation of CLK3 promoter in CCA cells.

AR (Androgen receptor) represses the expression of CLK3 by transcriptional regulation (indirect).
  Evidence (PMID 16281084; Homo sapiens, LNCaP cell): After AR antagonist flutamide treatment, three hundred and twenty-six genes (3.93%) expressed differentially, 97 down-regulated and 219 up-regulated. Among them, eight up-regulated genes might be cell cycle-related, namely CDC10, NRAS, BTG1, Wee1, CLK3, DKFZP564A122, CDKN1A and BTG2. The CDKN1A and BTG1 gene mRNA expression was confirmed to be higher in the experimental group by RT-PCR, while p53 mRNA expression had no significant changes.